Kinetic measurements of one enzymatic reaction
Bacillus subtilis: maltose-6'-phosphate glucosidase (EC 3.2.1.122), glvA (P54716). Source: Mechanism of GlvA from Bacillus subtilis: a detailed kinetic analysis of a 6-phospho-alpha-glucosidase from glycoside hydrolase family 4 (PMID 17676871).
  forward direction; cofactor NAD+, Mn2+; rate law Michaelis-Menten; pH 8.4, 37 °C; concentration(unknown compound) 6.5e-08 M, concentration(Mn2+) 0.001 M, kcat 0.47 s^-1, kcat/Km(3,5-Dichlorophenyl 6-phospho-beta-D-glucoside) 1.2e+05 M^-1 s^-1, Km(3,5-Dichlorophenyl 6-phospho-beta-D-glucoside) 3.8e-06 M, concentration(NAD+) 0.0001 M
  forward direction; cofactor Mn2+, NAD+; rate law Michaelis-Menten; pH 7.5, 37 °C; concentration(NAD+) 0.0001 M, concentration(Mn2+) 0.001 M, kcat 0.66 s^-1, concentration(unknown compound) 6.5e-08 M, Km(3,5-Dichlorophenyl 6-phospho-beta-D-glucoside) 2.7e-05 M, kcat/Km(3,5-Dichlorophenyl 6-phospho-beta-D-glucoside) 2.4e+04 M^-1 s^-1

Reaction: H2O + 3,5-Dichlorophenyl 6-phospho-beta-D-glucoside <-> beta-D-Glucose 6-phosphate + 3,5-Dichlorophenol (SABIO-RK)